Formation, Pro-mutagenic DNA Adducts leads to Clonal Expansion/Cell Proliferation, to form Altered Hepatic Foci (AHF)
Key event relationship 551, AOP-Wiki
Upstream event: Formation, Pro-mutagenic DNA Adducts
Downstream event: Clonal Expansion/Cell Proliferation, to form Altered Hepatic Foci (AHF)

Part of:
- AFB1: Mutagenic Mode-of-Action leading to Hepatocellular Carcinoma (HCC) (AOP 46)

Description:
Formation of the pro-mutagenic DNA adduct, N7-AFB1-G (or its conversion product, N7-AFB1-FAPy) is the first step in the initiation of a process that may finish in development of altered

Biological plausibility:
While there is no specific information for AFB1, it is widely recognized that pro-mutagenic adducts formed by AFB1 metabolites may be repaired/removed or may result in mutations. The fidelity of the repair processes and probability of mis-repair determine whether mutations arise in tumor-critical genes. The altered hepatic foci (AHF) are believed to result from mutations expressed in cells that demonstrate reduced apoptosis and increased proliferation, likely linked to the mutations. (Alekseyev et al., 2004; Zhang et al., 2003; Giri et al., 2002; Bailey et al., 1996; Lin et al., 2014).

Empirical evidence:
The plethora of published chemoprevention studies support a relationship between AFB1-induced DNA adducts and altered hepatic foci (AHF). There are some evaluations that claim (Bechtel et al. 1989) linearity in the dose-response for adduct formation as a function of dose in both rats and trout; but linearity does not seem to apply, however, for adducts and AHF. Recent work of Johnson et al. (2014) showed that AHF were reduced to background levels by the chemoprotectant CDDO-Im, while around 30% of the original level of N7-AFB1-G adducts were still present. These authors note that there remained ~15,000 adducts per cell after application of the chemoprotectant, while AHF are at background levels, and no HCC tumors were induced.

Uncertainties and inconsistencies:
The direct KER relationships between adducts and mutations (MIE→KE#2) and from mutations to AHF (KE#2→KE#3) determine this indirect relationship. Unfortunately, there is a paucity of data to support quantification of a relationship between adducts and AHF; neither to address an AFB1 dose-response for both KEs.

Quantitative understanding:
It is clear that the dose-response relationship between adducts and AHF is disproportionate, and thus likely not linear, given that a ~30% reduction in adducts resulted in a 100% reduction in AHF (Johnson et al., 2014). However, a quantitative prediction from DNA adducts to AHF cannot be determined due to lack of data.
There is a study which includes a comparison of AFB1 adduct formation in animals co-administered chemopreventive agent (CDDO-Im) and AHF data (Johnson et al., 2014); these data were developed in rats following 28 d of exposure to AFB1 (young adult rats). Control data for AHF in rats from standard cancer bioassays—thus 18- to 24-month old rats—was analyzed and back-extrapolated in age to determine whether the background level of AHF in the young adult CDD)-Im treated rats was reasonable. Below is provided an analysis of background AHF formation for the placental form of glutathione-S-transferase (GSTP+) foci for use in comparisons of chemoprevention studies with background.
To compare the occurrence of GSTP+ AHF in rats treated with AFB1 and AFB1 + CDDO-Im with controls, a modelled fit of the growth of volume fraction of AHF was developed from data in Popp et al. [9]. Most of the data on AHF in control rats were developed by histological identification of foci rather than enzymatic identification (Harada et al., 1990; Bannash et al., 1985).
One drawback to all these papers on AHF is that parameters for AHF were determined late in the lifetimes of the rats; by contrast, Johnson et al. (2014) examined AHF for up to 28 days of AFB1 administration, a much shorter treatment time and in young adult rats. In addition, many papers used strains and sexes other than F344 males. The use of the same strain and sex in Popp et al. (1985) was considered important for developing the comparison.
To extrapolate the data of Popp et al. (1985) to earlier times in the lives of the rats, the equation derived by Dragan et al. (1995) based on the Moogavkar-Venson-Knudsen (MVK) model was fit to the data of Popp et al. (1985). This equation is as follows:
where E(t) = expected numbers of transformed cells
μ1 = initiation frequency
α2 = rate of division of initiated cells
β2 = rate of differentiation, damage or death of initiated cells
Xs = number of susceptible untransformed cells in the liver
The figure below shows the fit to the data of Popp et al. (1985) for male F344 rats, the same strain and sex used by Johnson et al. (2014).
Figure 1. Plot of data on GSTP+ AHF in untreated F344 male rats and the fit to Eq. 1. The number of susceptible cells was assumed to be 3.6E+08 (Popp et al., 1985). The initiation rate (u1) was 1.35e-04 per day and the birth rate minus the death rate (a2 – b2) was 3.89E-03 per day. The data from Popp et al. (1985) are shown as the mean ± 95% CIs.
Data from Johnson et al. (2014) at three time points following the onset of treatment (either AFB1 or AFB1 + CDDO-Im) are shown in comparison to the early extrapolation of occurrence of GSTP+ AHF in control rats.
Figure 2. Plot of the occurrence of GSTP+ AHF in male F344 rats from Johnson et al. (2014) (labeled points with error bars, AFB1 and AFB1 + CDDO-Im) and the early time extrapolated fit (solid line) of the data from Popp et al. (1985). The AFB1 data were so much greater than the other data that a split y-axis was needed.
As can be seen from Fig. 2, the % volume of fraction GSTP+ foci in rats treated with CDDO-Im is zero at both 8 and 14 days, and indistinguishable from the fit to the extrapolated control data at 21 and 28 days. The data of AFB1 administration without CDDO-Im are indistinguishable from the fit to the control data at 8 days but considerably greater than the fit to the control data at later times.
The extrapolation of the data in Popp et al. (1985) from long exposure times to short exposure times represented an uncertainty. Hence, data from Harada et al., (1989) [13] were also examined. These data did not include GSTP+ foci but rather histologically identified foci (e.g., basophilic, eosinophilic, mixed). Data were obtained at 6, 9, 12, 15, 18, and 24 months. These data were also fit to the MVK equation from Dragan et al., (1995) (not shown). When extrapolated to times less than 28 days, these data from Harada et al. (1989) were very similar to those from Popp et al. (1985).

Taxonomic applicability:
The universality of both DNA adducts and AHF in the pathogenesis of liver cancer suggests that the wide taxonomic applicability noted elsewhere in this AOP is likely true for this KER.

References:
1. Alekseyev YO, Hamm ML, Essigmann JM (2004) Aflatoxin B1 formamidopyrimidine adducts are preferentially repaired by the nucleotide excision repair pathway in vivo. Carcinogenesis 25: 1045-1051.
2. Zhang YJ, Chen Y, Ahsan H, Lunn RM, Lee PH, et al (2003) Inactivation of the DNA repair gene O6-methylguanine-DNA methyltransferase by promoter hypermethylation and its relationship to aflatoxin B1-DNA adducts and p53 mutation in hepatocellular carcinoma. Int J Cancer 103: 440-444.
3. Giri I, Johnston DS, Stone MP (2002) Mispairing of the 8,9-dihydro-8-(N7-guanyl)-9-hydroxy-aflatoxin B1 adduct with deoxyadenosine results in extrusion of the mismatched dA toward the major groove. Biochemistry 41: 5462-5472.
4. Bailey EA, Iyer RS, Stone MP, Harris TM, Essigmann JM (1996) Mutational properties of the primary aflatoxin B1-DNA adduct. Proc Natl Acad Sci U S A 93: 1535-1539.
5. Gursoy-Yuzugullu O, Yuzugullu H, Yilmaz M, Ozturk M (2011) Aflatoxin genotoxicity is associated with a defective DNA damage response bypassing p53 activation. Liver Int 31: 561-571.
6. Lin YC, Li L, Makarova AV, Burgers PM, Stone MP, Lloyd RS (2014) Molecular basis of aflatoxin-induced mutagenesis--role of the aflatoxin B1-formamidopyrimidine adduct. Carcinogenesis .
7. Bechtel DH (1989) Molecular dosimetry of hepatic aflatoxin B1-DNA adducts: linear correlation with hepatic cancer risk. Regul Toxicol Pharmacol 10: 74-81.
8. Johnson NM, Egner PA, Baxter VK, Sporn MB, Wible RS, et al (2014) Complete protection against aflatoxin B1-induced liver cancer with triterpenoid: DNA adduct dosimetry, molecular signature and genotoxicity threshold. Cancer Prev Res (Phila) .
9. Popp JA, Scortichini BH, Garvey LK (1985) Quantitative evaluation of hepatic foci of cellular alteration occurring spontaneously in Fischer-344 rats. Fundam Appl Toxicol 5: 314-319.
10. Harada T, Maronpot RR, Morris RW, Boorman GA (1990) Effects of mononuclear cell leukemia on altered hepatocellular foci in Fischer 344 rats. Vet Pathol 27: 110-116.
11. Bannasch P, Benner U, Enzmann H, Hacker HJ (1985) Tigroid cell foci and neoplastic nodules in the liver of rats treated with a single dose of aflatoxin B1. Carcinogenesis 6: 1641-1648.
12. Dragan YP, Hully J, Baker K, Crow R, Mass MJ, Pitot HC (1995) Comparison of experimental and theoretical parameters of the Moolgavkar-Venzon-Knudson incidence function for the stages of initiation and promotion in rat hepatocarcinogenesis. Toxicology 102: 161-175.
13. Harada T, Maronpot RR, Morris RW, Stitzel KA, Boorman GA (1989) Morphological and stereological characterization of hepatic foci of cellular alteration in control Fischer 344 rats. Toxicol Pathol 17: 579-593.